SynGO synapse annotation of P2rx2
Organism: Rattus norvegicus
Type: Gene Ontology causal activity model
Rationale: Figure 4, 7: immunogold EM showed localization of P2X2 (gene P2RX2) to the side of the postsynaptic density of asymmetric synapses, at the plasma membrane, in sections from parallel fibers on Purkinje cells and CA1 stratum radiatum of the hippocampus.. Experimental description: rats were used for all assays. M&M: "Western blot of brain homogenates. Brain homogenates were obtained from postnatal day 5 (P5) Sprague Dawley rats. ... Light microscopic immunocytochemistry. Six P21 Sprague Dawley rats were anesthetized" antibody: "Antibodies to the C terminus of P2X2 and P2X4 were generated using a synthetic peptide corresponding to the following sequences: P2X2, DSTSTDPKGLAQL; P2X4, DYEQGLSGEMNQ."
Gene products: P2rx2

Annotated activities:
1. activity of P2rx2 [electron microscopy, immunodetection assay: PMID 11160443]
   occurs in: postsynaptic density membrane (part of parallel fiber to Purkinje cell synapse) [PMID 11160443]
2. activity of P2rx2 [electron microscopy, immunodetection assay: PMID 11160443]
   occurs in: postsynaptic density membrane (part of glutamatergic synapse (part of hippocampal formation)) [PMID 11160443]